relcovaptan
organism not stated, Comparative Toxicogenomics Database, MeSH C082134

Interactions in context:
- relcovaptan binds to and results in decreased activity of AVPR1A protein (PMID 10440088, 10679504, 10731046)

Effects on cell and tissue processes:
- [relcovaptan binds to and results in decreased activity of AVPR1A protein] inhibits the reaction [AVP protein results in increased vasoconstriction], in Uterus, Arteries (PMID 10440088)
- [relcovaptan binds to and results in decreased activity of AVPR1A protein] inhibits the reaction [OXT protein results in increased vasoconstriction], in Uterus, Arteries (PMID 10440088)
- [relcovaptan binds to and results in decreased activity of AVPR1A protein] inhibits the reaction [OXT protein results in increased vasoconstriction], in Kidney, Blood Vessels (PMID 11330329)
